Caption: Model summarizing the role of the GntR8 transcription factor in B. abortus virulence. GntR8 directly binds to the clpP promoter, enhancing resistance to oxidative stress, improving intracellular bacterial survival, and potentially modulating host cellular immune responses through MHC-I-dependent pathways. Arrows: Red for decrease; Green for increase; Black for activating effect (Created with bioRender.com)
Paper: Deletion of the GntR8 transcriptional regulator impairs Brucella abortus intracellular survival and virulence by modulating stress response genes. Shuwen Li, et al. Front Immunol. 2025;16(NA). PMC12604996, F7
Pathway figure: Model summarizing the role of the GntR8 transcription factor in B
